MNXR120123: gellan tetrasaccharide unsaturated glucuronosyl hydrolase

Reaction: N-acetyl-D-glucosamine (MNXM1105935) + 4-deoxy-L-threo-hex-4-enopyranuronate (MNXM729034) = beta-D-4-deoxy-Delta(4)-GlcpA-(1->3)-beta-D-GlcpNAc (MNXM1106091) + H2O (WATER)
Mass and charge balanced.
EC numbers: 3.2.1.179 (gellan tetrasaccharide unsaturated glucuronosyl hydrolase); 3.2.1.180 (unsaturated chondroitin disaccharide hydrolase)

The same reaction in each source database:
- MetaCyc RXN-16485: 3-(4-deoxy-beta-D-gluc-4-enuronosyl)-N-acetyl-D-glucosamine + H2O => 4-deoxy-L-threo-hex-4-enopyranuronate + N-acetyl-D-glucosamine
- ModelSEED rxn42591: H2O + 3-(4-Deoxy-beta-D-gluc-4-enuronosyl)-N-acetyl-D-glucosamine = N-Acetyl-D-glucosamine + 5-Dehydro-4-deoxy-D-glucuronate
